Data on one enzyme class from the literature (BRENDA)
Reaction: UDP-alpha-D-glucosamine = UDP-alpha-D-galactosamine

Maley, F.; Maley, G.F. The enzymic conversion of glucosamine to galactosamine (1959), Biochim. Biophys. Acta, 31, 577-578.
Organisms: Rattus norvegicus
Substrates and products: UDPglucosamine -> UDPgalactosamine
Source tissue: liver

Maxwell, E.S. The enzymic interconversion of uridine diphosphogalactose and uridine diphosphoglucose (1957), J. Biol. Chem., 229, 139-151.
Organisms: Bos taurus
Substrates and products: UDP-galactose -> UDP-glucose
Cofactors: NAD+ (dependent on catalytic amounts, Km: 0.0002 mM, not replaceable by NADH)
Inhibitors (-): NADH; PCMB
KM: 0.05 mM for UDPgalactose; 0.09 mM for UDPglucose
Specific activity: 16200 U/mg, measured as increase of extinction at 340 nm of 0.001/min, with UDPglucose dehydrogenase and NAD+
Source tissue: liver
pH optimum: 8-9.6
Storage: -20°C, 0.5 M glycylglycine buffer, pH 7.5, 1-2 weeks stable; -20°C, lyophilized, stable for at least 3 months

Enzyme: EC 5.1.3.16: UDP-glucosamine 4-epimerase.
Class: Isomerases > Racemases and epimerases > Acting on carbohydrates and derivatives
Synonyms: UDPGal-4-epimerase, Uridine diphosphogalactose-4-epimerase
BRENDA pathways: degradation of hexoses
KEGG pathways: Amino sugar and nucleotide sugar metabolism; Galactose metabolism
MetaCyc pathways: D-galactose degradation I (Leloir pathway); D-galactose detoxification; UDP-alpha-D-galactose biosynthesis; colanic acid building blocks biosynthesis; mycolyl-arabinogalactan-peptidoglycan complex biosynthesis; stachyose degradation; superpathway of UDP-glucose-derived O-antigen building blocks biosynthesis